RHEA:19969: hydroxylamine oxidase (cytochrome)

Enzyme classification: EC 1.7.3.6, hydroxylamine oxidase (cytochrome)
Equation: hydroxylamine + O2 = nitrite + H2O + H(+)
Left side:
- hydroxylamine: CHEBI:15429; formula H3NO, charge 0; SMILES NO
- O2 [dioxygen]: CHEBI:15379; formula O2, charge 0; SMILES O=O
Right side:
- nitrite: CHEBI:16301; formula NO2, charge -1; SMILES O=N[O-]
- H2O [water]: CHEBI:15377; formula H2O, charge 0; SMILES O
- H(+) [hydron]: CHEBI:15378; formula H, charge 1; SMILES [H+]
Reaction SMILES (left to right): NO.O=O>>O=N[O-].[H]O[H].[H+]
Status: approved, chemically balanced.
Gene Ontology function: GO:0047991 hydroxylamine oxidase activity
Cross-references: MetaCyc RXN-13595; KEGG R00793; KEGG R10230
Comment: Multi-step reaction: RHEA:45040 and RHEA:45044

Literature: PMID:8920986, PMID:9082922, PMID:8253206
